Curated chemical-gene interactions, Comparative Toxicogenomics Database
Organism: Larus argentatus

The compound binds to protein:
- TTR (PMID 19033396)

Interactions in context:
- [the compound binds to TTR protein] inhibits the reaction [Thyroxine binds to TTR protein] (PMID 19033396)
- [the compound binds to TTR protein] inhibits the reaction [Triiodothyronine binds to TTR protein] (PMID 19033396)

Compound: Polychlorinated Biphenyls (MeSH D011078)
